a LolA-lipoprotein complex (cpd48809) in ModelSEED biochemistry

MetaCyc LolA-Lipoprotein-Complex

Formed in:
- H2O [inside] + ATP [inside] + a-mature-triacylated-lipoprotein [outside] + a LolA lipoprotein chaperone [outside] <=> ADP [inside] + Phosphate [inside] + H+ [inside] + a LolA-lipoprotein complex [outside] (rxn59344)
Consumed in:
- a LolA-lipoprotein complex [inside] <=> a-mature-triacylated-lipoprotein [outside] + a LolA lipoprotein chaperone [inside] (rxn59253)